OptFlux repository model iOG654: Phenylalanine metabolism
Organism: Natronomonas pharaonis
5 reactions.
The model file names no subsystems; reactions are grouped by the subsystem or pathway that their identifiers have in BiGG, VMH, KEGG or MetaCyc, so a group may be only a fragment of its pathway.

reaction | equation | compartment | EC | gene rule | PMID
Phenylacetaldehyde:NAD+ oxidoreductase | Phenylacetaldehyde + NAD+ + H2O ⇌ Phenylacetic acid + NADH + 2 H+ | intracellular | - | - | -
Aldehyde:NADP+ oxidoreductase | Phenylacetaldehyde + NADP+ + H2O ⇌ Phenylacetic acid + NADPH + 2 H+ | intracellular | - | - | -
2-Phenylacetamide amidohydrolase | 2-Phenylacetamide + H2O ⇌ Phenylacetic acid + NH3 + H+ | intracellular | - | - | -
L-Phenylalanine:2-oxoglutarate aminotransferase | L-Phenylalanine + 2-Oxoglutarate ⇌ Phenylpyruvate + L-Glutamate | intracellular | - | - | -
Donor:hydrogen-peroxide oxidoreductase | L-Phenylalanine + Oxygen ⇌ 2-Phenylacetamide + CO2 | intracellular | - | - | -